Relations of Homo sapiens KDSR in Recon X, through Pathway Commons
Pathway Commons derived these pairs by rule from the database's reactions. Any PMIDs belong to those reactions, and may not test the pair.

KDSR catalyses a step that follows the step catalysed by SPTLC1 [PMID 9363775, 10722674, 15328338, 17023427, 17331073, 19416851 and 9 more]; SPTLC2 [PMID 9363775, 10722674, 15328338, 17023427, 17331073, 19416851 and 9 more].
KDSR catalyses a step that precedes the step catalysed by SPHK2 [PMID 10751414, 15328338].
KDSR controls consumption of 3-dehydrosphinganinium(1+) [PMID 15328338].
KDSR controls production of sphinganine(1+) [PMID 15328338].